2-oxopropanal:D-fructose 1,6-bisphosphate glycerone-phosphotransferase
KEGG reaction R10049

Equation:
Methylglyoxal + D-Fructose 1,6-bisphosphate <=> D-Glyceraldehyde 3-phosphate + 6-Deoxy-5-ketofructose 1-phosphate

Compounds:
D-Glyceraldehyde 3-phosphate (C00118, C3H7O6P)
D-Fructose 1,6-bisphosphate (C00354, C6H14O12P2)
Methylglyoxal (C00546, C3H4O2)
6-Deoxy-5-ketofructose 1-phosphate (C16848, C6H11O8P)

Substrate-product pairs:
D-Glyceraldehyde 3-phosphate / D-Fructose 1,6-bisphosphate (RC00439)
Methylglyoxal / 6-Deoxy-5-ketofructose 1-phosphate (RC02301)
D-Fructose 1,6-bisphosphate / 6-Deoxy-5-ketofructose 1-phosphate (RC03034)

Pathways:
Phenylalanine, tyrosine and tryptophan biosynthesis (map00400)
Metabolic pathways (map01100)
Biosynthesis of secondary metabolites (map01110)

Enzymes:
6-deoxy-5-ketofructose 1-phosphate synthase (EC 2.2.1.11)

Orthologs:
fructose-bisphosphate aldolase / 6-deoxy-5-ketofructose 1-phosphate synthase (K16305)

Cross-references:
RHEA: 31914
